Kinetochore
Organism: Homo sapiens
Source: UniProt location, location

Members (105):
AHCTF1, ANAPC16, AURKB, BIRC5, BOD1, BOD1L2, BUB1, BUB1B, BUB3, CDC20, CDT1, CENPC, CENPE, CENPF, CENPH, CENPK, CENPM, CENPN, CENPO, CENPS, CENPT, CENPU, CENPV, CENPW, CENPX, CFDP1, CHAMP1, CKAP5, CLASP1, CLASP2, CSNK1A1, DCTN3, DCTN5, DCTN6, DSN1, DYNC1I1, DYNC1LI1, DYNLT3, ERCC6L, FBXO28, FIRRM, GPATCH11, HNRNPU, HSF1, INCENP, ITGB3BP, KANSL1, KAT5, KIF2B, KIF2C
KNL1, KNSTRN, KNTC1, LRWD1, MAD1L1, MAD2L1, MCRS1, MEAF6, MEIKIN, MIS12, NDC80, NDE1, NDEL1, NEK2, NSL1, NUDCD2, NUF2, NUP107, NUP133, NUP37, NUP43, NUP85, PHF2, PHF6, PINX1, PLK1, PMF1, PPP1CC, PRP4K, RANGAP1, RASSF2, SEH1L, SEPTIN2, SEPTIN6, SEPTIN7, SGO1, SGO2, SKA1, SKA2, SKA3, SMC1A, SPAG5, SPC24, SPC25, SPDL1, SPOUT1, SS18L1, TEX14, TP53BP1, TPR
ZNF207, ZNF276, ZW10, ZWILCH, ZWINT